Organism: Homo sapiens
EC: 1.17.1.4; 1.17.3.2

Function
Key enzyme in purine degradation. Catalyzes the oxidation of hypoxanthine to xanthine. Catalyzes the oxidation of xanthine to uric acid. Contributes to the generation of reactive oxygen species. Has also low oxidase activity towards aldehydes (in vitro).

Reactions catalysed
Nitrite => Nitric oxide

Enzyme or complex: Xanthine oxidase (Xanthine dehydrogenase/oxidase, XDH, UniProt P47989)